Reaction: 1-(9Z)-octadecenoyl,2-hexadecanoyl-sn-glycerol 3-phosphate (MNXM145698) + ADP (MNXM40333) = 1,2-Diacyl-sn-glycerol (1-(9Z)-octadecenoyl,2-hexadecanoyl, 18:1(9Z)/16:0) (MNXM146745) + ATP (MNXM3)
Not balanced or not checked.
Compounds:
- 1-(9Z)-octadecenoyl,2-hexadecanoyl-sn-glycerol 3-phosphate (MNXM145698; biggM:pa1819Z160)
- ADP (MNXM40333; chebi:456216), C10H12N5O10P2, charge -3, SMILES NC1=NC=NC2=C1N=CN2[C@@H]1O[C@H](COP(=O)([O-])OP(=O)([O-])[O-])[C@@H](O)[C@H]1O
- 1,2-Diacyl-sn-glycerol (1-(9Z)-octadecenoyl,2-hexadecanoyl, 18:1(9Z)/16:0) (MNXM146745; biggM:12dgr1819Z160)
- ATP (MNXM3; chebi:30616), C10H12N5O13P3, charge -4, SMILES NC1=NC=NC2=C1N=CN2[C@@H]1O[C@H](COP(=O)([O-])OP(=O)([O-])OP(=O)([O-])[O-])[C@@H](O)[C@H]1O

The same reaction in each source database:
- BiGG: ADP C10H12N5O10P2 + H+ + 1-(9Z)-octadecenoyl,2-hexadecanoyl-sn-glycerol 3-phosphate = 1,2-Diacyl-sn-glycerol (1-(9Z)-octadecenoyl,2-hexadecanoyl, 18:1(9Z)/16:0) + ATP C10H12N5O13P3
- BiGG: ADP C10H12N5O10P2 + H+ + 1-(9Z)-octadecenoyl,2-hexadecanoyl-sn-glycerol 3-phosphate = ATP C10H12N5O13P3 + 1,2-Diacyl-sn-glycerol (1-(9Z)-octadecenoyl,2-hexadecanoyl, 18:1(9Z)/16:0)
- ModelSEED: ATP + 1,2-Diacyl-sn-glycerol (1-(9Z)-octadecenoyl,2-hexadecanoyl, 18:1(9Z)/16:0) = ADP + H+ + 1-(9Z)-octadecenoyl,2-hexadecanoyl-sn-glycerol 3-phosphate

Names: Diacylglycerol kinase (18:1(9Z)/16:0); Diacylglycerol kinase(18:1(9Z)/16:0); diacylglycerol kinase (18:1(9Z)/16:0); R_DAGK1819Z160h

Source identifiers: BiGG DAGK1819Z160h, BiGG DAGK_OLE_PALM, ModelSEED rxn34886
MetaNetX MNXR97103
